Reaction: NADH (MNXM10) + pentanoate (MNXM3382) = (E)-2-pentenal (MNXM728410) + NAD(+) (MNXM8) + H2O (WATER)
Not balanced or not checked.
Compounds:
- NADH (MNXM10; chebi:57945), C21H27N7O14P2, charge -2, SMILES NC(=O)C1=CN([C@@H]2O[C@H](COP(=O)([O-])OP(=O)([O-])OC[C@H]3O[C@@H](N4C=NC5=C4N=CN=C5N)[C@H](O)[C@@H]3O)[C@@H](O)[C@H]2O)C=CC1
- pentanoate (MNXM3382; chebi:31011), C5H9O2, charge -1, SMILES CCCCC(=O)[O-]
- (E)-2-pentenal (MNXM728410; chebi:156100), C5H8O, charge 0, SMILES CC/C=C/C=O
- NAD(+) (MNXM8; chebi:57540), C21H26N7O14P2, charge -1, SMILES NC(=O)C1=CC=C[N+]([C@@H]2O[C@H](COP(=O)([O-])OP(=O)([O-])OC[C@H]3O[C@@H](N4C=NC5=C4N=CN=C5N)[C@H](O)[C@@H]3O)[C@@H](O)[C@H]2O)=C1
- H2O (WATER; mnx:WATER), H2O, charge 0, SMILES [H]O[H]

The same reaction in each source database:
- ModelSEED: H2O + NAD + (E)-2-penten-1-al = NADH + Valerate

Names: aldehyde dehydrogenase [NAD(P)+]; ALDEHYDE-DEHYDROGENASE-NADORNOP+-RXN.c.metaexp.CPD-13228_NAD_NADH_VALERATE; ALDH; aldehyde:NAD(P)+ oxidoreductase; aldehyde dehydrogenase [NAD(P)(+)]
EC numbers: 1.2.1.5 (aldehyde dehydrogenase [NAD(P)(+)])
Source identifiers: ModelSEED rxn36482
MetaNetX MNXR181799
